# RNA-binding motif protein, Y chromosome, family 1
KEGG ortholog K25090
Symbol: RBMY1

Diseases:
Y-linked spermatogenic failure (H02534)

Functional classification:
KEGG Orthology (KO) > Brite Hierarchies > Protein families: genetic information processing > Spliceosome
Spliceosome > Other splicing related proteins > Spliceosome associated proteins (SAPs) > RNA binding proteins (RBPs)

Genes in model organisms:
Homo sapiens (human): RBMY1F, RBMY1B, RBMY1D, RBMY1E, RBMY1J, RBMY1A1
Mus musculus (house mouse): Rbmyf9
Rattus norvegicus (rat): Rbmy1j

References:
Ma K et al. A Y chromosome gene family with RNA-binding protein homology: candidates for the azoospermia factor AZF controlling human spermatogenesis. Cell 75:1287-95 (1993) PMID:8269511
